Flamprop-M
KEGG compound C18788

Properties
* Formula: C16H13ClFNO3
* Exact mass: 321.0568
* Mol weight: 321.73

Classification
* Pesticides > Pesticides > Herbicides > Others

Cross-references
* CAS: 90134-59-1
* PubChem: 124489462
